Polybromo-associated SWI/SNF ATP-dependent chromatin remodeling complex, ACTL6B variant
Organism: Homo sapiens
Complex Portal accession: CPX-1196
Also called: Polybromo-associated SWI/SNF ATP-dependent chromatin remodelling complex; Polybromo-associated SWI/SNF complex; pBAF complex; Polybromo-associated SWI/SNF ATP-dependent chromatin remodeling complex; Polybromo-associated BAF ATP-dependent chromatin remodelling complex; Polybromo-associated Brahma complex; SWI/SNF-B complex; Polybromo-associated SWItch/Sucrose Non-Fermentable complex; Polybromo-associated BAF complex; Polybromo-associated BRG1-associated factors complex; Polybromo-associated BRM-associated factors complex; Polybromo-associated mSWI/SNF complex

An ATP-dependent chromatin remodeling complex which is recruited to tissue- and lineage-specific promoters and enhancers of target genes and then alters chromatin structure. The precise process is undefined but the complex appears to reduce the superhelicity of the promoter region DNA around nucleosomes and may produce short DNA loops that are detached from the the nucleosomes, enabling access to the promoter region for a range of transcription factors and the pre-initiation complex (PIC). The complex also plays a role in double-strand break and nucleotide excision repair mechanisms and in the decatenation of newly replicated sister chromatids, a requirement for proper chromosome segregation during mitosis. Also targeted to chromatin by phosphatidylinositol-4,5-bisphosphate which promotes the complex binding to actin filaments. The complex additionally interacts with a range of nuclear receptors and the vitamin D receptor (VDR, P11473) via SMARCD subunits. pBAF complexes facilitate the ligand-dependant transcriptional activation of target genes by nuclear hormone receptors and regulates cell differentiation, esp. in cardiac development. Acts as transcriptional repressor of neuronal genes in non-neuronal cells by interacting with the REST repressor complex and histone deacetylases (HDACs). The SWI/SNF complexes have been reported as consisting of 8 to 14 subunits. pBAF exists in two variants, containing either ACTL6A (this complex) or ACTL6B (CPX-1196) subunit. Subunit BRD7 may be restricted to pBAF complexes in embryonic stem cells and not present in differentiated cells. The alternative ATPase, SMARCA2/BRM (P51531), does not occur in the pBAF complexes. SMARCD1 (BAF60A) and SMARCD2 (BAF60B) may not co-occur. It is not clear if BCL7A (Q4VC05), BCL7B (Q9BQE9), BCL7C (Q8WUZ0) or SMARCD3 (Q6STE5) are part of any pBAF variants. Mutations in several subunits affect tissue and developmental processes such as nervous system and cardiac development and maintenance of pluripotency resulting in tumorigenesis or the development of intellectual disorders.

Properties: MW approximately 2 MDa. May contain 2 instances of each subunit as calculated total MW for all subunits is approximately1 MDa. While the complex is recruited to chromatin by lineage-specific transcription factors it also binds directly to the DNA via several of its subunits, such as SMARCB1 and SMARCE1. SMARCE1 also has DNA binding-bending activity.

Gene Ontology: nuclear matrix (GO:0016363); regulation of G1/S transition of mitotic cell cycle (GO:2000045); positive regulation of double-strand break repair (GO:2000781); regulation of nucleotide-excision repair (GO:2000819); RSC-type complex (GO:0016586); chromatin remodeling (GO:0006338); double-stranded DNA binding (GO:0003690); ATPase activity (GO:0016887); chromatin (GO:0000785); regulation of mitotic metaphase/anaphase transition (GO:0030071); ATP binding (GO:0005524); DNA binding, bending (GO:0008301); phosphatidylinositol-4,5-bisphosphate binding (GO:0005546); positive regulation of cell differentiation (GO:0045597); positive regulation of T cell differentiation (GO:0045582); regulation of transcription from RNA polymerase II promoter (GO:0006357); regulation of G0 to G1 transition (GO:0070316); positive regulation of myoblast differentiation (GO:0045663); kinetochore (GO:0000776); ATPase-dependent chromatin remodeler activity (GO:0140658)

Components:
- ACTL6B (Actin-like protein 6B, UniProt O94805)
- SMARCA4 (SWI/SNF-related matrix-associated actin-dependent regulator of chromatin subfamily A member 4, UniProt P51532)
- ACTB (Actin, cytoplasmic 1, UniProt P60709)
- SMARCB1 (SWI/SNF-related matrix-associated actin-dependent regulator of chromatin subfamily B member 1, UniProt Q12824)
- ARID2 (AT-rich interactive domain-containing protein 2, UniProt Q68CP9)
- PBRM1 (Protein polybromo-1, UniProt Q86U86)
- SMARCC2 (SWI/SNF complex subunit SMARCC2, UniProt Q8TAQ2)
- PHF10 (PHD finger protein 10, UniProt Q8WUB8)
- SMARCC1 (SWI/SNF complex subunit SMARCC1, UniProt Q92922)
- SMARCD2 (SWI/SNF-related matrix-associated actin-dependent regulator of chromatin subfamily D member 2, UniProt Q92925)
- SMARCE1 (SWI/SNF-related matrix-associated actin-dependent regulator of chromatin subfamily E member 1, UniProt Q969G3)
- SMARCD1 (SWI/SNF-related matrix-associated actin-dependent regulator of chromatin subfamily D member 1, UniProt Q96GM5)
- BRD7 (Bromodomain-containing protein 7, UniProt Q9NPI1)

Disease: Coffin-Siris syndrome (CSS) [MONDO:0015452]: a rare congenital multi-systemic genetic disorder characterized by aplasia or hypoplasia of the distal phalanx or nail of the fifth digit, developmental delay, intellectual disability, coarse facial features, and other variable clinical manifestations.; Intellectual disability-sparse hair-brachydactyly syndrome [MONDO:0011053]: a very rare condition of unknown etiology consisting of short stature, hypotrichosis, brachydactyly with cone-shaped epiphyses, epilepsy and severe mental delay. After the initial delineation of this syndrome by Nicolaides and Baraitser in 1993, only five more patients were published in the literature up to now.; Cancer [MONDO:0004992]: a variety of mutations in several subunits can cause a wide range of cancers. Mutations in the BGM homologue BRG1 (P51532) are particularly linked to tumorigenesis.
EC: 3.6.4
PDB structures: 5gjk
Evidence: biological system reconstruction evidence based on inference from background scientific knowledge used in manual assertion (ECO:0005547)
References: PMID 11790558, PMID 18809673, PMID 23644491, PMID 11073988, PMID 9843504, PMID 28408647, PMID 10884406, PMID 9845365, PMID 12620226